Relations of Homo sapiens VPS4A in Comparative Toxicogenomics Database, through Pathway Commons
This database curates links between chemicals and genes. Its gene-to-gene pairs are inferred by rule, often only because both genes are linked to the same chemical, so the cited papers may not show a direct effect.

VPS4A has its expression controlled by FGF2 [PMID 37664457].
VPS4A is affected by 2,2',4,4'-Tetrabromodiphenyl ether [PMID 31675489]; 2-palmitoylglycerol [PMID 37199045]; 3,3',5,5'-tetrabromobisphenol A [PMID 31675489]; 4,4'-sulfonyldiphenol [PMID 31601247]; FR900359 [PMID 37730182]; N(alpha)-methyl-L-tryptophan [PMID 31054353]; Selenium [PMID 19244175]; Vitamin E [PMID 19244175]; acetylsalicylic acid [PMID 15928584]; benzo[a]pyrene [PMID 27901495]; benzo[e]pyrene [PMID 30157460]; bisphenol A [PMID 31601247, 31675489]; decabromodiphenyl ether [PMID 31675489]; dicrotophos [PMID 28302478]; doxorubicin [PMID 29803840]; fulvestrant [PMID 31601247]; irinotecan [PMID 18927307]; ivermectin [PMID 32959892]; methapyrilene [PMID 30157460]; selenomethionine [PMID 17222674]; temozolomide [PMID 31758290]; urethane [PMID 28818685].